Caption: H218O incorporation into PC lipids. The CDP-choline pathway , is a representative metabolic pathway outlining reactions that allow for H218O incorporation into PCs and/or lyso-PCs. From the top, choline kinase (CK) phosphorylates choline to phosphocholine, which is converted to cytidine-diphosphocholine (CDP-choline) by CTP: phosphocholine cytidylyltransferase (CCT). Choline phosphotransferase (CPT) catalyzes PC synthesis. Fatty acyl chains are cleaved from the PC sn-2 position by phospholipase A2 (PLA2) to generate lyso-PC and free fatty acids. Free fatty acids are labeled (*), rapidly converted to acyl-CoA by acyl-CoA synthetase (ACS) and used for acylation of lyso-PL in a reaction catalyzed by acylglycerolphosphate acyltransferases (AGPAT). PC may be cleaved by PLC (phospholipase C) to yield diacylglycerides (DAG) and phosphocholine. Hydrolysis reactions in which incorporation of the 18O label may occur are shown in red, as are the indicated oxygens that may be labeled following PL remodeling.
Paper: Lipidomics and H218O labeling techniques reveal increased remodeling of DHA-containing membrane phospholipids associated with abnormal locomotor responses in α-tocopherol deficient zebrafish (danio rerio) embryos. Melissa Q. McDougall, et al. Redox Biol. 2016 Aug;8:165-174. PMC4732018, Fig. 6
Pathway figure: H218O incorporation into PC lipids
